Iopamidol Predicted Metabolism Pathway (PW176387)

Organism: Homo sapiens
Category: Metabolic

Summary:
Metabolites of Iopamidol are predicted with biotransformer.

Proteins:
Cytochrome P450 3A4 (CYP3A4, P08684)

Compounds and other labels in the diagram:
Liver

References:
PMID 35536252